Pathway figure: Illustration showing different mechanisms underlying diabetic retinopathy
Paper: The Oxidative Stress and Mitochondrial Dysfunction during the Pathogenesis of Diabetic Retinopathy. Meng-Yu Wu, et al. Oxid Med Cell Longev. 2018;2018:3420187. PMC6145164, F2
Automatic matches of the figure's words to Homo sapiens gene names (unchecked): PRKCI, PRKD3, PRKCE, PRKCG, PRKCH, ENG, TRA, PRKCQ, PRKCZ, PRKCB, PRKCD, TRB, PRKCA, TRD, TRG

Caption: Illustration showing different mechanisms underlying diabetic retinopathy. During hyperglycemia, the excessive production of reactive oxygen species (ROS) via polyol pathway, advanced glycation end product (AGE) pathway, and protein kinase C (PKC) pathway can lead to the development of local inflammation and cell death. This vicious cycle increases vascular permeability, neural dysfunction, retinal hypoxia, and neovascularization. Neurodegeneration, inflammation, and vascular dysfunction operate in parallel and closely, which ultimately leads to the development of diabetic retinopathy.
